Pathway figure: Genome –Scale Reconstruction of Metabolic Networks of Lactobacillus casei ATCC 334 and 12A
Paper: Genome –Scale Reconstruction of Metabolic Networks of Lactobacillus casei ATCC 334 and 12A. Elena Vinay-Lara, et al. PLoS One. 2014;9(11):e110785. PMC4231531, F3

Caption: (A): Pathway for the synthesis of tetrahydrofolate (THF) from 5, 10-methylenetetrahydrofolate (5,10-CH2-THF) and its role in purine biosynthesis. This pathway is common to both strains. (B): Additional pathway for the conversion of 5,10-CH2-THF to THF active in the iLca12A_640 model. With the exception of the panthtothenate transporter, the reactions are found in both models. (A and B): Thick arrows indicate flux in both models. Double arrows represent flux in the iLca12A_640 model. The black ‘X’ indicates a gene deletion identified by CONGA lethal in iLca334_548 but not iLca12A_640, and gray arrows indicate inactive reactions arising from the deletion. The dashed arrow represents two separate steps. Reactions and metabolites corresponding to the given E.C. numbers and metabolite identifiers are given in the Supporting Material.
